# Thiotepa Drug Metabolism Action Pathway (SMP0143895, PW145563)

Organism: Homo sapiens
Category: Drug Action

## Compounds and other labels in the diagram
Thiotepa